PRLHR: innate immunity interactions
Curated in InnateDB. Organism: Homo sapiens.

- SNTA1 physically interacts with PRLHR (physical interaction). peptide array, PMID 15123239; unspecified method, PMID 15123239